Physiology and role of irisin in glucose homeostasis
Physiology and role of irisin in glucose homeostasis. Nikolaos Perakakis, et al. Nat Rev Endocrinol. ;13(6):324-337. PMC5878942, F3

Irisin reduces gluconeogenesis by downregulating the expression of PCK1 (also known as PEPCKC) and G6PC via AMP-activated protein kinase (AMPK) and the phosphoinositide 3-kinase (PI3K)–AKT–FOXO1 signalling pathway. In addition, it stimulates glycogenesis via the PI3K–AKT–glycogen synthase kinase 3 (GSK3)–glycogen synthase (GS) pathway. Irisin inhibits palmitic acid-induced lipogenesis and lipid accumulation, as well as oxidative stress, by downregulating expression of PRMT3. This leads to reduced expression of several lipogenic markers (for example, liver x receptor-α (LXRα), sterol regulatory element-binding protein 1C (SREBP1C), acetyl-CoA carboxylase (ACC) and fatty acid synthase (FAS)) and inflammatory markers (such as the genes TNF and IL6, and the proteins cyclooxygenase 2 (COX2), nuclear factor-κB (NF-κB) and p38 mitogen-activated protein kinase (MAPK)).

Possible Homo sapiens genes, matched automatically to the figure's text: FOXO1, PRMT3, PCK1, MT-CO2, FAS
Possible Mus musculus genes, matched automatically to the figure's text: Foxo1, gs, Gs, Prmt3, Pck1, mt-Co2, Acc, Fas
